VAR1 (SGD:S000007275)
Organism: Saccharomyces cerevisiae S288C
Type: Gene Ontology causal activity model

Annotated activities:
- VAR1 acts in mitochondrial translation [mutant phenotype: PMID 24186543]
- VAR1 has structural constituent of ribosome [direct assay: PMID 11278769]
Other statements:
- VAR1 (located in mitochondrial ribosome) [direct assay: PMID 387793]
- VAR1 (located in mitochondrion) [high throughput direct assay: PMID 16823961]
- VAR1 (part of mitochondrial small ribosomal subunit) [direct assay: PMID 11278769]